5-hydroxy-(6E,8Z,11Z,14Z)-eicosatetraenoate + ATP + CoA = 5-hydroxy-(6E,8Z,11Z,14Z)-eicosatetraenoyl-CoA + AMP + diphosphate
Rhea reaction RHEA:52108

Left side:
- 5-hydroxy-(6E,8Z,11Z,14Z)-eicosatetraenoate [5-HETE(1−)]: CHEBI:65341; formula C20H31O3, charge -1; SMILES CCCCC/C=C\C/C=C\C/C=C\C=C\C(O)CCCC(=O)[O-]
- ATP [ATP(4−)]: CHEBI:30616; formula C10H12N5O13P3, charge -4; SMILES Nc1ncnc2c1ncn2[C@@H]1O[C@H](COP(=O)([O-])OP(=O)([O-])OP(=O)([O-])[O-])[C@@H](O)[C@H]1O
- CoA [coenzyme A(4−)]: CHEBI:57287; formula C21H32N7O16P3S, charge -4; SMILES CC(C)(COP(=O)([O-])OP(=O)([O-])OC[C@H]1O[C@@H](n2cnc3c(N)ncnc32)[C@H](O)[C@@H]1OP(=O)([O-])[O-])[C@@H](O)C(=O)NCCC(=O)NCCS
Right side:
- 5-hydroxy-(6E,8Z,11Z,14Z)-eicosatetraenoyl-CoA [5-hydroxy-(6E,8Z,11Z,14Z)-icosatetraenoyl-CoA(4−)]: CHEBI:136407; formula C41H62N7O18P3S, charge -4; SMILES CCCCC/C=C\C/C=C\C/C=C\C=C\C(O)CCCC(=O)SCCNC(=O)CCNC(=O)[C@H](O)C(C)(C)COP(=O)([O-])OP(=O)([O-])OC[C@H]1O[C@@H](n2cnc3c(N)ncnc32)[C@H](O)[C@@H]1OP(=O)([O-])[O-]
- AMP [adenosine 5'-monophosphate(2−)]: CHEBI:456215; formula C10H12N5O7P, charge -2; SMILES Nc1ncnc2c1ncn2[C@@H]1O[C@H](COP(=O)([O-])[O-])[C@@H](O)[C@H]1O
- diphosphate [diphosphate(3−)]: CHEBI:33019; formula HO7P2, charge -3; SMILES O=P([O-])([O-])OP(=O)([O-])O
Reaction SMILES (left to right): CCCCC/C=C\C/C=C\C/C=C\C=C\C(O)CCCC(=O)[O-].NC1=NC=NC2=C1N=CN2[C@@H]1O[C@H](COP(=O)([O-])OP(=O)([O-])OP(=O)([O-])[O-])[C@@H](O)[C@H]1O.CC(C)(COP(=O)([O-])OP(=O)([O-])OC[C@H]1O[C@@H](N2C=NC3=C2N=CN=C3N)[C@H](O)[C@@H]1OP(=O)([O-])[O-])[C@@H](O)C(=O)NCCC(=O)NCCS>>CCCCC/C=C\C/C=C\C/C=C\C=C\C(O)CCCC(=O)SCCNC(=O)CCNC(=O)[C@H](O)C(C)(C)COP(=O)([O-])OP(=O)([O-])OC[C@H]1O[C@@H](N2C=NC3=C2N=CN=C3N)[C@H](O)[C@@H]1OP(=O)([O-])[O-].NC1=NC=NC2=C1N=CN2[C@@H]1O[C@H](COP(=O)([O-])[O-])[C@@H](O)[C@H]1O.O=P([O-])([O-])OP(=O)([O-])O
Status: approved, chemically balanced.
Gene Ontology function: GO:0004467 long-chain fatty acid-CoA ligase activity
Specific form of: a long-chain fatty acid + ATP + CoA = a long-chain fatty acyl-CoA + AMP + diphosphate (RHEA:15421)

Enzymes curated in Swiss-Prot (17 proteins, 5 organisms):
- Rattus norvegicus (Rat): Acsl4, Long-chain-fatty-acid--CoA ligase 4 (O35547; physiological direction left-to-right; experimental; PMID:28209804); Acsl5, Long-chain-fatty-acid--CoA ligase 5 (O88813; physiological direction left-to-right; experimental; PMID:28209804); Acsl1, Long-chain-fatty-acid--CoA ligase 1 (P18163; physiological direction left-to-right; experimental; PMID:28209804); Acsl6, Long-chain-fatty-acid--CoA ligase 6 (P33124; physiological direction left-to-right; experimental; PMID:28209804); Acsl3, Fatty acid CoA ligase Acsl3 (Q63151; physiological direction left-to-right; experimental; PMID:28209804)
- Cavia porcellus (Guinea pig): ACSL1, Long-chain-fatty-acid--CoA ligase 1 (Q9JID6; physiological direction left-to-right; by similarity)
- Homo sapiens (Human): ACSL4, Long-chain-fatty-acid--CoA ligase 4 (O60488; physiological direction left-to-right; by similarity); ACSL3, Fatty acid CoA ligase Acsl3 (O95573; physiological direction left-to-right; by similarity); ACSL1, Long-chain-fatty-acid--CoA ligase 1 (P33121; physiological direction left-to-right; by similarity); ACSL6, Long-chain-fatty-acid--CoA ligase 6 (Q9UKU0; physiological direction left-to-right; by similarity); ACSL5, Long-chain-fatty-acid--CoA ligase 5 (Q9ULC5; physiological direction left-to-right; by similarity)
- Mus musculus (Mouse): Acsl1, Long-chain-fatty-acid--CoA ligase 1 (P41216; physiological direction left-to-right; by similarity); Acsl5, Long-chain-fatty-acid--CoA ligase 5 (Q8JZR0; physiological direction left-to-right; by similarity); Acsl6, Long-chain-fatty-acid--CoA ligase 6 (Q91WC3; physiological direction left-to-right; by similarity); Acsl3, Fatty acid CoA ligase Acsl3 (Q9CZW4; physiological direction left-to-right; by similarity); Acsl4, Long-chain-fatty-acid--CoA ligase 4 (Q9QUJ7; physiological direction left-to-right; by similarity)
- Pongo abelii (Sumatran orangutan) (Pongo pygmaeus abelii): ACSL3, Fatty acid CoA ligase Acsl3 (Q5R668; physiological direction left-to-right; by similarity)

Literature: PMID:28209804
